Curated chemical-gene interactions, Comparative Toxicogenomics Database
Organism: Mus musculus

The compound results in decreased expression of protein:
- Il4, Il5 (PMID 7988651)

Interactions in context:
- the compound inhibits the reaction [OVAL protein results in increased abundance of Nitric Oxide] (PMID 29986831)

Effects on cell and tissue processes:
- the compound inhibits the reaction [OVAL protein results in increased leukocyte migration involved in inflammatory response], in Lung (PMID 29986831)
- the compound inhibits the reaction [OVAL protein results in increased lipid catabolic process], in Lung (PMID 29986831)
- the compound inhibits the reaction [[OVAL protein results in increased nitric oxide biosynthetic process] which results in increased abundance of Nitric Oxide], in Lung (PMID 29986831)
- the compound inhibits the reaction [OVAL protein results in decreased superoxide dismutase activity], in Lung (PMID 29986831)

Compound: Beclomethasone (MeSH D001507)
